Possible Homo sapiens genes, matched automatically to the figure's text: ZNRF3, RNF43, SAV1, CXXC5, SMO, TMEM9, APC, AURKA, SOCS3, NOX4, SIRT1, CTNNB1, PPARA, NR4A1, STAT3

Caption: Canonical signaling pathways involved in liver repair and regeneration. This diagram illustrates the key molecular components and regulatory mechanisms involved in different signaling pathways. RTK receptor tyrosine kinase, GPCR G-protein-coupled receptor, LGR leucine-rich repeat-containing G protein-coupled receptor, LRP low-density lipoprotein receptor-related protein, FZD frizzled, 5-HT 5-hydroxytryptamine. GLUT glucose transporter type, SMO smoothened, PTC patched, IL-6R, IL-6 receptor, gp130 glycoprotein 130, TNF-R, TNF receptor, TGFβ-R TGF-β receptor, PI3K phosphoinositide 3-kinase, AKT protein kinase B, mTORC1 mammalian target of rapamycin complex 1, WIP wild-type p53-induced phosphatase 1, S6K ribosomal S6 protein kinase, 4E-BP eukaryotic translation initiation factor 4E-binding protein, CXXC5 CXXC5-type zinc finger protein 5, DVL disheveled, ZNRF3, Zinc and Ring Finger 3, RNF43 Ring Finger Protein 43, TMEM9 transmembrane protein 9, APC adenomatous polyposis coli, GSK-3 glycogen synthase kinase 3, AXIN axis inhibition protein, CK1 casein kinase 1, AURKA aurora kinase A, MST ste20-like kinase, SAV salvador, LATS large tumor suppressor kinase, YAP Yes-associated protein, AMPK AMP-activated protein kinase, BRG1 brahma-related gene 1, CAR androstane receptor, PXR pregnane X receptor, PPARα peroxisome proliferator-activated receptor α, PFK1 phosphofructokinase-1, GLI zinc finger protein, SMAD suppressor of mothers against decapentaplegic, NOX4 NADPH oxidase 4, ROS reactive oxygen species, NICD Notch intracellular domain, TCF T-cell factor, LEF lymphoid enhancer factor, NR4A1 nuclear receptor subfamily 4 group A member 1, TEAD TEA domain family member, JAK Janus kinase, JNK c-Jun N-terminal kinase, SOCS3 suppressor of cytokine signaling 3, STAT3 signal transducer and activator of transcription 3. (The figure was generated with BioRender (https://biorender.com)
Paper: Molecular mechanisms in liver repair and regeneration: from physiology to therapeutics. Xiao Ma, et al. Signal Transduct Target Ther. 2025;10(NA). PMC11806117, F4
Pathway figure: Canonical signaling pathways involved in liver repair and regeneration
